Text mining of the figure suggests these Homo sapiens genes: GPAM, G6PD, ACLY, ACACA, FASN, THRSP, FABP4, PPARD, PRKAA1, LPIN2, PPARG, SCD, FADS2, SCAP, SLC27A1

Caption: Major trends in mRNA expression at 56 days on experimental diets and summary network analysis among genes. The complete network including currently-known relationships among genes in non-ruminants from the Ingenuity Pathway Analysis® knowledge base is available in Additional File . The PPARG relationships depicted are based on the relative responses found in the present study and do not represent actual fold-changes in expression as those are depicted in Figure 2–4. Relationships dealing with insulin and glucose signaling via INSR, SLC2A4, IRS1, and their link with PPARG were from the Ingenuity Pathway Analysis® knowledge base and have been discussed to some extent in the review by Fernyhough et al. []. Other relationships from the Ingenuity Pathway Analysis® knowledge base include those encompassing genes associated primarily with energy metabolism. Genes with black-colored background had fold-changes in mRNA expression ≥ 2-fold in at least one time point in all groups. Genes with grey-colored background appear central for transcriptional regulation of adipogenesis and energy metabolism. Together with clustering analysis (Additional File ), data suggest that PPARγ activity through up-regulation of FABP4, DGAT2, FASN, and SCD is crucial for adipogenesis. The transcription factor THRSP was dramatically up-regulated by the high-energy diet regardless of steer type and might constitute an important transcription regulator of adipogenesis.
Paper: Adipogenic and energy metabolism gene networks in longissimus lumborum during rapid post-weaning growth in Angus and Angus × Simmental cattle fed high-starch or low-starch diets. Daniel E Graugnard, et al. BMC Genomics. 2009;10:142-142. PMC2676302, Figure 5
Pathway figure: Major trends in mRNA expression at 56 days on experimental diets and summary network analysis among genes
